cyanidin 3-O-glucoside-7-O-(6-O-(p-hydroxybenzoyl)-glucoside) (cpd35370) in ModelSEED biochemistry

formula C34H33O18, charge -1, mass 730.632; SMILES O=C1C=CC(=C([O-])OC[C@H]2O[C@@H]([O+]=c3cc4oc(-c5ccc(O)c(O)c5)c(O[C@@H]5O[C@H](CO)[C@@H](O)[C@H](O)[C@H]5O)cc-4c(=O)[cH-]3)[C@H](O)[C@@H](O)[C@@H]2O)C=C1; InChIKey XHSWOMXZLJFVLS-POBDBQMVSA-M

MetaCyc CPD-16602

Formed in:
- Cyanidin 3,7-di-O-beta-D-glucoside + 1-O-4-hydroxybenzoyl-beta-D-glucose <=> D-Glucose + H+ + cyanidin 3-O-glucoside-7-O-(6-O-(p-hydroxybenzoyl)-glucoside) (rxn46317)
Consumed in:
- 1-O-4-hydroxybenzoyl-beta-D-glucose + cyanidin 3-O-glucoside-7-O-(6-O-(p-hydroxybenzoyl)-glucoside) <=> 4-Hydroxybenzoate + cyanidin 3-O-glucoside-7-O-(6-O-(4-O-(glucosyl)-oxybenzoyl)-glucoside) (rxn44477)